Rnu4atac (MGI:MGI:3799640)
Organism: Mus musculus
Type: Gene Ontology causal activity model

Annotated activities:
- MGI:3799640 acts causally upstream of or within mRNA splicing, via spliceosome [PMID 16957280]
- MGI:3799640 has no recorded molecular function [GO_REF:0000015]
- MGI:3799640 acts causally upstream of or within RNA splicing, via transesterification reactions [PMID 16957280]
Other statements:
- MGI:3799640 (located in nucleus) [PMID 16957280]
- MGI:3799640 (part of small nuclear ribonucleoprotein complex) [PMID 16957280]